MNXR194565: reaction in the MetaNetX namespace

Reaction: acetyl-CoA + (R)-octopamine = H(+) + N-acetyloctopamine + CoA
Mass and charge balanced.

The same reaction in each source database:
- Rhea 66140: octopamine + acetyl-CoA = N-acetyloctopamine + CoA + H(+)
